Regulon: ModE2 regulon
Species: Burkholderia glumae BGR1
Database: RegPrecise 3
Biological process: Molybdopterin biosynthesis
Effector: Molybdate
Regulator family: ModE
Regulator locus tag: bglu_2g05510
Regulog: ModE2 - Burkholderia
Regulator type: Transcription factor
Size: 5 genes in 2 operons
Method: comparative genomics reconstruction; positions are relative to the first gene's start codon

Regulated operons:
Operon mopI-Bxe_B1193-modE2
  Site: CGTTGTAAAGGTCGGTATATTACG at -140 (score 6.2)
  mopI (bglu_2g05490): Molybdopterin-binding protein
  Bxe_B1193 (bglu_2g05500): Conserved hypothetical protein
  modE2 (bglu_2g05510): Molybdate-responsive transcriptional regulator ModE2, ModE family
Operon modA2-modCB2
  Site: CGTAATATACCGACCTTTACAACG at -38 (score 6.2)
  modA2 (bglu_2g05480): Molybdate ABC transporter, substrate-binding protein
  modCB2 (bglu_2g05470): Molybdate ABC transporter, ATP-binding/permease fused protein
